Relations of Homo sapiens OAS2 in HumanCyc, through Pathway Commons
These relations were computed from reaction records, so a cited paper may support only one of the underlying steps.

OAS2 catalyses a step that follows the step catalysed by ATP5F1A [PMID 3350819, 12110673]; ATP5F1B [PMID 3350819, 12110673]; ATP5F1C [PMID 3350819, 12110673]; ATP5F1D [PMID 3350819, 12110673]; ATP5F1E [PMID 3350819, 12110673]; ATP5MC1 [PMID 3350819, 12110673]; ATP5MC2 [PMID 3350819, 12110673]; ATP5MC3 [PMID 3350819, 12110673]; ATP5ME [PMID 3350819, 12110673]; ATP5MF [PMID 3350819, 12110673]; ATP5MG [PMID 3350819, 12110673]; ATP5PB [PMID 3350819, 12110673]; ATP5PD [PMID 3350819, 12110673]; ATP5PF [PMID 3350819, 12110673]; ATP5PO [PMID 3350819, 12110673]; ATP6V0A1 [PMID 3350819, 9572882, 9916796, 10888887, 18157129, 18632794 and 1 more]; ATP6V0B [PMID 3350819, 9572882, 9916796, 10888887, 18157129, 18632794 and 1 more]; ATP6V0C [PMID 3350819, 9572882, 9916796, 10888887, 18157129, 18632794 and 1 more]; ATP6V0D1 [PMID 3350819, 9572882, 9916796, 10888887, 18157129, 18632794 and 1 more]; ATP6V0E1 [PMID 3350819, 9572882, 9916796, 10888887, 18157129, 18632794 and 1 more]; ATP6V1A [PMID 3350819, 9572882, 9916796, 10888887, 18157129, 18632794 and 1 more]; ATP6V1B2 [PMID 3350819, 9572882, 9916796, 10888887, 18157129, 18632794 and 1 more]; ATP6V1C1 [PMID 3350819, 9572882, 9916796, 10888887, 18157129, 18632794 and 1 more]; ATP6V1D [PMID 3350819, 9572882, 9916796, 10888887, 18157129, 18632794 and 1 more]; ATP6V1E1 [PMID 3350819, 9572882, 9916796, 10888887, 18157129, 18632794 and 1 more].
OAS2 catalyses a step that follows the step catalysed by ATP6V1F [PMID 3350819, 9572882, 9916796, 10888887, 18157129, 18632794 and 1 more]; ATP6V1G1 [PMID 3350819, 9572882, 9916796, 10888887, 18157129, 18632794 and 1 more]; ATP6V1H [PMID 3350819, 9572882, 9916796, 10888887, 18157129, 18632794 and 1 more]; ATPAF1 [PMID 3350819, 12110673]; ATPAF2 [PMID 3350819, 12110673]; MT-ATP6 [PMID 3350819, 12110673]; MT-ATP8 [PMID 3350819, 12110673]; NUDT10 [PMID 3350819, 12121577]; NUDT11 [PMID 3350819, 12121577]; NUDT5 [PMID 3350819, 27257257]; PKLR [PMID 1896471, 2040271, 3126495, 3350819, 9880533, 10464285 and 14 more]; PKM [PMID 1854723, 1896471, 2040271, 3126495, 3350819, 9880533 and 15 more]; VDAC1 [PMID 3350819]; VDAC2 [PMID 3350819]; VDAC3 [PMID 3350819]; VPS9D1 [PMID 3350819, 12110673].
OAS2 controls consumption of ATP(4-) [PMID 3350819, 9880533, 10464285, 11986302, 17804500, 23319625 and 6 more].
OAS2 controls production of pppA2'p5'A2'p5'A [PMID 3350819].